Kctd11 (MGI:MGI:2448712)
Organism: Mus musculus
Type: Gene Ontology causal activity model

Annotated activities:
- Kctd11 acts causally upstream of or within regulation of cell population proliferation [direct assay: PMID 12186855]
- Kctd11 acts causally upstream of or within negative regulation of neuroblast proliferation [direct assay: PMID 16148242]
- Kctd11 acts causally upstream of or within negative regulation of smoothened signaling pathway [direct assay: PMID 16148242]
- Kctd11 acts causally upstream of or within nervous system development [direct assay: PMID 12186855]
- Kctd11 acts causally upstream of or within cell differentiation (results in acquisition of features of neuron) [direct assay: PMID 12186855]
- Kctd11 acts causally upstream of or within positive regulation of neuron differentiation [direct assay: PMID 16148242]
Other statements:
- Kctd11 (located in cytoplasm) [direct assay: PMID 12186855]